Lividomycin B
KEGG compound C18003
Also called: 3'-Deoxyparomomycin I

## Properties
Formula: C23H45N5O13
Exact mass: 599.3014
Mol weight: 599.63

## Reactions
5'''-epi-Lividomycin B <=> Lividomycin B (R11288, EC 5.1.3.-)

## Pathways
Neomycin, kanamycin and gentamicin biosynthesis (map00524)
Biosynthesis of secondary metabolites (map01110)

## Cross-references
CAS: 37636-51-4
PubChem: 96024223
KNApSAcK: C00018808
NIKKAJI: J87.134F
